Sarcosine degradation in Rattus norvegicus (Rat)

Class: Amine and polyamine degradation

Sub-pathway: formaldehyde and glycine from sarcosine
Step 1 of 1: Sarcosine dehydrogenase, mitochondrial, gene Sardh, UniProt Q64380, EC 1.5.8.3
  (6S)-5,6,7,8-tetrahydrofolyl-(gamma-L-Glu)(n) + sarcosine + oxidized [electron-transfer flavoprotein] + H(+) => (6R)-5,10-methylenetetrahydrofolyl-(gamma-L-Glu)(n) + reduced [electron-transfer flavoprotein] + glycine [RHEA:19793] PMID:6163778
  Cofactors: FAD
  Location: Mitochondrion matrix
  Function: Catalyzes the last step of the oxidative degradation of choline to glycine. Converts sarcosine into glycine.
  Evidence for the pathway: curator inference (PMID:6163778)
